Pathway figure: Antibodies directed against receptor tyrosine kinases
Paper: Antibodies directed against receptor tyrosine kinases. Bénédicte FAUVEL, et al. MAbs. 2014 Jul 1;6(4):838-851. PMC4171019

Caption: Figure 1. Overview of human epidermal growth factor receptor (HER) family signaling. Although the morphology of the extracellular domains of the four HERs are almost identical, their functional activity varies considerably. HER3 lacks inherent kinase function, but can heterodimerize with other HER receptors. Indeed, the HER2-HER3 dimer, which is considered to be the most active HER signaling dimer, is fundamental for HER2-mediated signaling in tumors with HER2 amplification. After ligand binding, the HER receptor becomes activated by dimerization between two identical receptors (i.e., homodimerization) or between different receptors of the same family (i.e., heterodimerization). Dimerization leads to the phosphorylation of several intracellular catalytic substrates, including members of the Ras/Raf/mitogen-activated protein kinase (MAPK) pathway, the phosphatidyl-3-kinase (PI3K)/Akt/PTEN family, and other important signaling pathways that regulate apoptosis, protein synthesis, and cellular proliferation. The monoclonal antibodies trastuzumab and pertuzumab are directed against HER2 members, with both leading to an inhibition of the HER2 signaling pathway but by two distinct mechanisms. Cetuximab and pertuzumab bind to the EGFR protein.
